Ortholog: Mas-related G protein-coupled receptor member X
KEGG ortholog K08396
Symbol: MRGPRX

Functional classification
* KEGG Orthology (KO) > Brite Hierarchies > Protein families: signaling and cellular processes > G protein-coupled receptors
* G protein-coupled receptors > Rhodopsin family > Others > Mas proto-oncogene and Mas-related (MRGs)

Genes in model organisms
* Homo sapiens (human): MRGPRX2, MRGPRX3, MRGPRX4, 124906949, MRGPRX1
* Mus musculus (house mouse): Mrgpra1, Mrgpra3, Mrgprb4, Mrgprb1, Mrgpra2b, Mrgpra4, Mrgprx2, Mrgprb2, Mrgpra6, Mrgpra5, Mrgpra7, Mrgpra8, Mrgprb3, Mrgprb5, Mrgprb8, Mrgprx1, Mrgprb13, Mrgpra9, Mrgpra2a
* Rattus norvegicus (rat): Mrgprx3, Mrgprx1, Mrgprb3l, Mrgprx2, Mrgprb13, Mrgprb5, Mrgprx2l, Mrgprb4, Mrgprb2, Mrgprb3

References
* Lembo PM et al. Proenkephalin A gene products activate a new family of sensory neuron--specific GPCRs. Nat Neurosci 5:201-9 (2002) doi:10.1038/nn815
